Metabolic pathway model showing feed routes leading into the methylmalonyl-CoA pool when S
Engineering of the methylmalonyl-CoA metabolite node for increased erythromycin production in oil-based fermentations of Saccharopolyspora erythraea. Andrew R. Reeves, et al. Metab Eng. ;9(3):293-303. PMC2722834, F5

Metabolic pathway model showing feed routes leading into the methylmalonyl-CoA pool when S. erythraea wild-type, FL2267, and MCM duplication strain, FL2385, are grown in an oil-based medium or a carbohydrate-based medium. Top row, oil-based medium: a boost in the carbon flow from succinyl-CoA (metabolite S) to mmCoA (metabolite M) due to a duplication of the MCM operon is shown as a thick gray arrow in FL2385 compared to FL2267. This increase in flow into the mmCoA pool is the explanation currently favored for the increase in erythromycin production seen in FL2385. Other metabolites: x, unknown metabolite connected to the mmCoA pool via an unknown enzyme activity; y, z, additional metabolites connected to the mmCoA pool. Bottom row, carboyhydrate-based medium: a boost in carbon flow from mmCoA to succinyl-CoA is shown due to the duplication of the the MCM operon. Also shown is a boost in carbon flow from two feeder pathways involving metabolites, “y” and “z”, into the mmCoA pool due to postulated regulatory effects of mutR. The postulated increased carbon flow into the mmCoA pool from the two feeder pathways in strain FL2385 more than compensates for the loss of carbon via the MCM reaction such that there is an overall net gain in carbon flow into the mmCoA pool and therefore a net gain in erythromycin production.

Possible Homo sapiens genes, matched automatically to the figure's text: MCM2, MCM8, MCMDC2, MCM5, MCM9, MCM6, MCM7, MCM3, MCM4
